Subunit: RNF31
Organism: Homo sapiens

Complexes listed under this subunit:
OPTN x4, RNF31 x2 [PDB; PDB:9b0b]
RNF31 x2, SPATA2 x2 [PDB; PDB:5ljn]
OTULIN x2, RNF31 x2 [PDB; PDB:4p0b, PDB:4oyk]
RNF31 x4, SHARPIN x4 [PDB, hu.MAP3; PDB:5x0w]
LUBAC: RNF31, RBCK1 [PDB, SIGNOR, hu.MAP2; PDB:4dbg]
RNF31 x2 [PDB; PDB:7uyk, PDB:6gzy, PDB:6kc6, PDB:8z36, PDB:4oyj, PDB:4ljq, PDB:8z30, PDB:7uyj]
LUBAC complex: RNF31, RBCK1, SHARPIN [CORUM, Compleat, ComplexPortal, KEGG-MEDICUS, hu.MAP3; PMID 17006537, 33692228, 14755292, 21455180, 19136968; PDB:4DBG, PDB:5X0W]